# LAMA1
Organism: Homo sapiens
Identifier: P25391
Protein name: Laminin subunit alpha-1

Regulation collected from pathway and interaction resources:
EGF (Pro-epidermal growth factor) activates LAMA1 [BEL-Large-Corpus, Wang; PMID 17081983]
Signalling regulators without a cited paper, each activates LAMA1: CAPN1, CAPN2, CAPNS1, CASP3, CASP7, DIAPH1, EGFR, EZR, GSN, PFN1, PRKCA, RAC1, RHOA [Wang]
Signalling regulators without a cited paper, each inhibits LAMA1: CAST, PRKACB, PRKACG, PRKAR1A, PRKAR1B, PRKAR2A, PRKAR2B [Wang]
SP1 (Transcription factor Sp1) induces transcription of LAMA1 [ExTRI, NTNU.Curated, TFactS, TRRUST, DoRothEA confidence D; PMID 12519763, 15220343, 17141338]
SP3 (Transcription factor Sp3) induces transcription of LAMA1 [ExTRI, NTNU.Curated, TFactS, TRRUST, DoRothEA confidence D; PMID 12519763, 15220343, 17141338]
KLF4 (Krueppel-like factor 4) induces transcription of LAMA1 [ExTRI, NTNU.Curated, TRRUST, DoRothEA confidence D; PMID 14634001, 17141338]
SOX17 (Transcription factor SOX-17) induces transcription of LAMA1 [ExTRI, GEREDB, NTNU.Curated; PMID 15220343, 19052383]
E2F4 (Transcription factor E2F4) regulates transcription of LAMA1 [HTRIdb; PMID 17531812]
KLF5 (Krueppel-like factor 5) induces transcription of LAMA1 [ExTRI, NTNU.Curated; PMID 14634001]
KLF6 (Krueppel-like factor 6) induces transcription of LAMA1 [ExTRI, GEREDB, NTNU.Curated, TRRUST, DoRothEA confidence D; PMID 17141338]
SOX7 (Transcription factor SOX-7) induces transcription of LAMA1 [ExTRI, GEREDB, NTNU.Curated; PMID 15220343]
YY1 (Transcriptional repressor protein YY1) induces transcription of LAMA1 [TFactS; PMID 12519763]
Binding partners, no direction known: FBLN2 [BioGRID, HINT, HPRD, SPIKE; PMID 10934193, 9006922, 16713569]; HSPG2 [HPRD, SPIKE; PMID 9688542, 16713569]; LAMB1 [Cui2007, NetPath, Wang; PMID 7721947]; LAMC1 [NetPath, Wang; PMID 7721947]

Intercellular roles and location: adhesion, ecm, extracellular, ligand, matrix adhesion, secreted
NetPath pathways: Alpha6 Beta4 Integrin